MNXR154803: Transport of AspLysHis, Extracellular

Reaction: PMF (MNXM01) [side 1] + Aspartyl-Lysyl-Histidine (MNXM744654) [side 1] = PMF (MNXM01) [side 2] + Aspartyl-Lysyl-Histidine (MNXM744654) [side 2]
Mass and charge balanced. Transport between compartments.
Compounds:
- PMF (MNXM01; mnx:PMF), H, charge 1, SMILES [H+]
- Aspartyl-Lysyl-Histidine (MNXM744654; biggM:asplyshis), C16H26N6O6, charge 0, SMILES [NH3+]CCCC[C@H](NC(=O)[C@H]([NH3+])CC(=O)[O-])C(=O)N[C@H](CC1=CNC=N1)C(=O)[O-]

The same reaction in each source database:
- BiGG ASPLYSHISt (Transport of AspLysHis, Extracellular): H+ [cytosol] + Aspartyl-Lysyl-Histidine [cytosol] = H+ [extracellular] + Aspartyl-Lysyl-Histidine [extracellular]
- VMH ASPLYSHISt: h [extracellular] + Aspartyl-Lysyl-Histidine [extracellular] => h [cytosol] + Aspartyl-Lysyl-Histidine [cytosol]
